One subsystem of iECW_1372, a genome-scale metabolic model of Escherichia coli W: 14 reactions and 15 genes.

1. D-serine dehydrogenase
   NADP+ + D-Serine <-> 2-Aminomalonate semialdehyde + H+ + NADPH  (cytosol)
   Genes: ydfG [ECW_m1675]

2. L-serine dehydrogenase, EC 1.1.1.276
   NADP+ + L-Serine <-> 2-Aminomalonate semialdehyde + H+ + NADPH  (cytosol)
   Genes: ydfG [ECW_m1675]

3. Glycerate kinase, EC 2.7.1.31, 2.7.1.165
   ATP + (R)-Glycerate -> D-Glycerate 2-phosphate + ADP + H+  (cytosol)
   Genes: garK [ECW_m3392]

4. N-methyltryptophan oxidase, EC 1.5.3.2
   N-Methyltryptophan + H2O + O2 -> Formaldehyde + Hydrogen peroxide + L-Tryptophan  (cytosol)
   Genes: solA [ECW_m1166]

5. Phosphoglycerate dehydrogenase, EC 1.1.1.95
   3-Phospho-D-glycerate + NAD+ -> 3-Phosphohydroxypyruvate + H+ + NADH  (cytosol)
   Genes: serA [ECW_m3168]

6. Phosphoserine transaminase, EC 2.6.1.52
   3-Phosphohydroxypyruvate + L-Glutamate -> 2-Oxoglutarate + O-Phospho-L-serine  (cytosol)
   Genes: serC [ECW_m1017]

7. Phosphoserine phosphatase (L-serine), EC 3.1.3.3
   H2O + O-Phospho-L-serine -> Phosphate + L-Serine  (cytosol)
   Genes: serB [ECW_m4750]

8. Glycine hydroxymethyltransferase, reversible, EC 2.1.2.1
   L-Serine + 5,6,7,8-Tetrahydrofolate <-> Glycine + H2O + 5,10-Methylenetetrahydrofolate  (cytosol)
   Genes: glyA [ECW_m2777]

9. Glycine C-acetyltransferase, EC 2.3.1.29, 2.3.1.37
   Acetyl-CoA + Glycine <-> L-2-Amino-3-oxobutanoate + CoA  (cytosol)
   Genes: kbl [ECW_m3896]

10. L-serine deaminase, EC 4.3.1.15, 4.3.1.19, 4.3.1.17
   L-Serine -> Ammonium + Pyruvate  (cytosol)
   Genes: tdcG [ECW_m3381] or ilvA [ECW_m4071] or sdaB [ECW_m3007] or tnaA [ECW_m4007]

11. Sarcosine oxidase, EC 1.5.3.1
   H2O + O2 + Sarcosine -> Formaldehyde + Glycine + Hydrogen peroxide  (cytosol)
   Genes: solA [ECW_m1166]

12. D-serine deaminase, EC 4.3.1.18
   D-Serine -> Ammonium + Pyruvate  (cytosol)
   Genes: dsdA [ECW_m2599]

13. Phospho-L-serine phosphatase (periplasmic), EC 3.1.3.3
   H2O + O-Phospho-L-serine -> Phosphate + L-Serine  (periplasm)
   Genes: aphA [ECW_m4420]

14. L-threonine dehydrogenase, EC 1.1.1.103
   NAD+ + L-Threonine -> L-2-Amino-3-oxobutanoate + H+ + NADH  (cytosol)
   Genes: tdh [ECW_m3895]

Subsystem: Glycine and Serine Metabolism